MNXR160841: Phospholipase A2 (20:5(5Z,8Z,11Z,14Z,17Z)/18:3(6Z,9Z,12Z)) (PA)

Reaction: 1-(5Z,8Z,11Z,14Z,17Z)-Eicosapentaenoyl-sn-glycerol-3-phosphate (MNXM1091660) + (6Z,9Z,12Z)-octadecatrienoate (MNXM3995) = 1-5,8,11,14,17-eicosapentaenoyl-2-6,9,12-octadecatrienoyl-sn-glycerol-3-phosphate (MNXM1093579) + H2O (WATER)
Not balanced or not checked.
Compounds:
- 1-(5Z,8Z,11Z,14Z,17Z)-Eicosapentaenoyl-sn-glycerol-3-phosphate (MNXM1091660; biggM:1eicos58111417eg3p)
- (6Z,9Z,12Z)-octadecatrienoate (MNXM3995; chebi:32391), C18H29O2, charge -1, SMILES CCCCC/C=C\C/C=C\C/C=C\CCCCC(=O)[O-]
- 1-5,8,11,14,17-eicosapentaenoyl-2-6,9,12-octadecatrienoyl-sn-glycerol-3-phosphate (MNXM1093579; biggM:pa205n3183n6)
- H2O (WATER; mnx:WATER), H2O, charge 0, SMILES [H]O[H]

The same reaction in each source database:
- BiGG PLA2PA_EPA_GLNA_c (Phospholipase A2 (20:5(5Z,8Z,11Z,14Z,17Z)/18:3(6Z,9Z,12Z)) (PA)): H+ + Gamma-linolenic acid + 1-(5Z,8Z,11Z,14Z,17Z)-Eicosapentaenoyl-sn-glycerol-3-phosphate = H2O H2O + 1-5,8,11,14,17-eicosapentaenoyl-2-6,9,12-octadecatrienoyl-sn-glycerol-3-phosphate
